Organism: Homo sapiens
Source: GPCRdb, functional category of intercellular communication
Parent category: receptor

Members (3):
TAS1R1, TAS1R2, TAS1R3

Category: class c glutamate sensory